MNXR168720: reaction in the MetaNetX namespace

Reaction: CTP + H(+) + 1-octadecanoyl-2-(4Z,7Z,10Z,13Z,16Z,19Z-docosahexaenoyl)-sn-glycero-3-phosphate = diphosphate + 1-octadecanoyl-2-(4Z,7Z,10Z,13Z,16Z,19Z-docosahexaenoyl)-sn-glycero-3-cytidine-5'-diphosphate
Mass and charge balanced.

The same reaction in each source database:
- Rhea 45668: 1-octadecanoyl-2-(4Z,7Z,10Z,13Z,16Z,19Z-docosahexaenoyl)-sn-glycero-3-phosphate + CTP + H(+) = 1-octadecanoyl-2-(4Z,7Z,10Z,13Z,16Z,19Z-docosahexaenoyl)-sn-glycero-3-cytidine-5'-diphosphate + diphosphate
